Curated chemical-gene interactions, Comparative Toxicogenomics Database
Organism: Mus musculus

The compound results in decreased activity of protein:
- Adcy9 (PMID 30607468)
- Kcnn4 (PMID 17699636)

The compound affects the localization of protein:
- Aldob, Pfkp (PMID 12126931)

The compound results in increased activity of protein:
- Nr1i2 (PMID 12049174)
- Nr1i3 (PMID 16919048)

The compound results in increased expression of mRNA:
- Cyp3a11 (PMID 12049174)

The compound results in increased activity of protein mutant form:
- Nr1i3 (PMID 21778469)

Interactions in context:
- the compound inhibits the reaction [ABCB1A protein results in increased secretion of fluorexon] (PMID 12235267)
- the compound inhibits the reaction [lead acetate results in increased activity of CASP3 protein] (PMID 22033380)
- [S-allylcysteine co-treated with the compound] inhibits the reaction [lead acetate results in increased activity of CASP3 protein] (PMID 22033380)
- the compound inhibits the reaction [lead acetate results in increased activity of CASP8 protein] (PMID 22033380)
- [S-allylcysteine co-treated with the compound] inhibits the reaction [lead acetate results in increased activity of CASP8 protein] (PMID 22033380)
- the compound inhibits the reaction [lead acetate results in decreased activity of CAT protein] (PMID 22033380)
- [S-allylcysteine co-treated with the compound] inhibits the reaction [lead acetate results in decreased activity of CAT protein] (PMID 22033380)
- NR1I3 protein affects the reaction [the compound results in increased expression of CYP2B10 mRNA] (PMID 12049174)
- [S-allylcysteine co-treated with the compound] inhibits the reaction [lead acetate affects the localization of and results in increased activity of FAS protein] (PMID 22033380)
- [S-allylcysteine co-treated with the compound] inhibits the reaction [lead acetate results in increased expression of GOT1 protein] (PMID 22033380)
- [S-allylcysteine co-treated with the compound] inhibits the reaction [lead acetate results in increased expression of GPT protein] (PMID 22033380)
- the compound inhibits the reaction [lead acetate results in increased activity of KCNN4 protein] (PMID 22033380)
- [S-allylcysteine co-treated with the compound] inhibits the reaction [lead acetate results in increased activity of KCNN4 protein] (PMID 22033380)
- the compound promotes the reaction [NR1I3 protein modified form binds to NCOA1 protein] (PMID 18973326)
- the compound promotes the reaction [NR1I3 protein modified form binds to NCOR1 protein] (PMID 18973326)
- the compound inhibits the reaction [lead acetate promotes the reaction [PRDX2 protein binds to PRDX2 protein]] (PMID 22033380)
- [S-allylcysteine co-treated with the compound] inhibits the reaction [lead acetate affects the localization of PRDX2 protein] (PMID 22033380)
- [S-allylcysteine co-treated with the compound] inhibits the reaction [lead acetate promotes the reaction [PRDX2 protein binds to PRDX2 protein]] (PMID 22033380)
- the compound inhibits the reaction [lead acetate results in increased activity of SMPD1 protein] (PMID 22033380)
- [S-allylcysteine co-treated with the compound] inhibits the reaction [lead acetate results in increased activity of SMPD1 protein] (PMID 22033380)

Effects on cell and tissue processes:
- the compound inhibits the reaction [Carbachol results in increased calcium activated cation channel activity], in Colon, Intestinal Mucosa (PMID 33872679)
- the compound inhibits the reaction [[Carbachol results in increased calcium activated cation channel activity] which results in increased positive regulation of potassium ion transmembrane transport], in Colon, Intestinal Mucosa (PMID 33872679)
- the compound inhibits the reaction [lead acetate results in decreased cell redox homeostasis], in Erythrocytes (PMID 22033380)
- [S-allylcysteine co-treated with the compound] inhibits the reaction [lead acetate results in decreased cell redox homeostasis], in Erythrocytes (PMID 22033380)
- [S-allylcysteine co-treated with the compound] inhibits the reaction [lead acetate results in increased glutathione derivative biosynthetic process], in Erythrocytes (PMID 22033380)
- the compound inhibits the reaction [lead acetate results in increased lipid oxidation], in Erythrocytes (PMID 22033380)
- [diallyl disulfide co-treated with the compound] inhibits the reaction [lead acetate results in increased lipid oxidation], in Erythrocytes (PMID 22033380)
- [S-allylcysteine co-treated with the compound] inhibits the reaction [lead acetate results in increased lipid oxidation], in Erythrocytes (PMID 22033380)
- the compound inhibits the reaction [lead acetate results in increased negative regulation of cell size], in Erythrocytes (PMID 22033380)
- [S-allylcysteine co-treated with the compound] inhibits the reaction [lead acetate results in increased negative regulation of cell size], in Erythrocytes (PMID 22033380)
- the compound inhibits the reaction [lead acetate results in increased positive regulation of apoptotic process], in Erythrocytes (PMID 22033380)
- [diallyl disulfide co-treated with the compound] inhibits the reaction [lead acetate results in increased positive regulation of apoptotic process], in Erythrocytes (PMID 22033380)
- the compound inhibits the reaction [lead acetate results in increased positive regulation of ceramide biosynthetic process], in Erythrocytes (PMID 22033380)
- [S-allylcysteine co-treated with the compound] inhibits the reaction [lead acetate results in increased positive regulation of ceramide biosynthetic process], in Erythrocytes (PMID 22033380)
- [S-allylcysteine co-treated with the compound] inhibits the reaction [lead acetate results in increased positive regulation of extrinsic apoptotic signaling pathway via death domain receptors], in Erythrocytes (PMID 22033380)
- the compound inhibits the reaction [lead acetate results in increased positive regulation of Fas signaling pathway], in Erythrocytes (PMID 22033380)
- [S-allylcysteine co-treated with the compound] inhibits the reaction [lead acetate results in increased positive regulation of Fas signaling pathway], in Erythrocytes (PMID 22033380)
- the compound inhibits the reaction [lead acetate results in decreased positive regulation of glutathione peroxidase activity], in Erythrocytes (PMID 22033380)
- [S-allylcysteine co-treated with the compound] inhibits the reaction [lead acetate results in decreased positive regulation of glutathione peroxidase activity], in Erythrocytes (PMID 22033380)
- the compound inhibits the reaction [lead acetate results in increased positive regulation of reactive oxygen species biosynthetic process], in Erythrocytes (PMID 22033380)
- [diallyl disulfide co-treated with the compound] inhibits the reaction [lead acetate results in increased positive regulation of reactive oxygen species biosynthetic process], in Erythrocytes (PMID 22033380)
- [S-allylcysteine co-treated with the compound] inhibits the reaction [lead acetate results in increased positive regulation of reactive oxygen species biosynthetic process], in Erythrocytes (PMID 22033380)
- [S-allylcysteine co-treated with the compound] inhibits the reaction [lead acetate results in increased protein transport into plasma membrane raft], in Erythrocytes (PMID 22033380)

Compound: Clotrimazole (MeSH D003022)
